RHEA:37115: tetracosanoyl-CoA + sphing-4-enine = N-tetracosanoyl-sphing-4-enine + CoA + H(+)

Left side:
- tetracosanoyl-CoA [tetracosanoyl-CoA(4−)]: CHEBI:65052; formula C45H78N7O17P3S, charge -4; SMILES CCCCCCCCCCCCCCCCCCCCCCCC(=O)SCCNC(=O)CCNC(=O)[C@H](O)C(C)(C)COP(=O)([O-])OP(=O)([O-])OC[C@H]1O[C@@H](n2cnc3c(N)ncnc32)[C@H](O)[C@@H]1OP(=O)([O-])[O-]
- sphing-4-enine [sphingosine(1+)]: CHEBI:57756; formula C18H38NO2, charge 1; SMILES CCCCCCCCCCCCC/C=C/[C@@H](O)[C@@H]([NH3+])CO
Right side:
- N-tetracosanoyl-sphing-4-enine [N-tetracosanoylsphingosine]: CHEBI:72965; formula C42H83NO3, charge 0; SMILES CCCCCCCCCCCCC/C=C/[C@@H](O)[C@H](CO)NC(=O)CCCCCCCCCCCCCCCCCCCCCCC
- CoA [coenzyme A(4−)]: CHEBI:57287; formula C21H32N7O16P3S, charge -4; SMILES CC(C)(COP(=O)([O-])OP(=O)([O-])OC[C@H]1O[C@@H](n2cnc3c(N)ncnc32)[C@H](O)[C@@H]1OP(=O)([O-])[O-])[C@@H](O)C(=O)NCCC(=O)NCCS
- H(+) [hydron]: CHEBI:15378; formula H, charge 1; SMILES [H+]
Reaction SMILES (left to right): CCCCCCCCCCCCCCCCCCCCCCCC(=O)SCCNC(=O)CCNC(=O)[C@H](O)C(C)(C)COP(=O)([O-])OP(=O)([O-])OC[C@H]1O[C@@H](N2C=NC3=C2N=CN=C3N)[C@H](O)[C@@H]1OP(=O)([O-])[O-].CCCCCCCCCCCCC/C=C/[C@@H](O)[C@@H]([NH3+])CO>>CCCCCCCCCCCCC/C=C/[C@@H](O)[C@H](CO)NC(=O)CCCCCCCCCCCCCCCCCCCCCCC.CC(C)(COP(=O)([O-])OP(=O)([O-])OC[C@H]1O[C@@H](N2C=NC3=C2N=CN=C3N)[C@H](O)[C@@H]1OP(=O)([O-])[O-])[C@@H](O)C(=O)NCCC(=O)NCCS.[H+]
Status: approved, chemically balanced.
Gene Ontology function: GO:0050291 sphingosine N-acyltransferase activity
Specific form of: sphing-4-enine + a fatty acyl-CoA = an N-acylsphing-4-enine + CoA + H(+) (RHEA:23768); a sphingoid base + tetracosanoyl-CoA = an N-tetracosanoyl-sphingoid base + CoA + H(+) (RHEA:65632)

Enzymes curated in Swiss-Prot (4 proteins, 4 organisms):
- Arabidopsis thaliana (Mouse-ear cress): LOH3, Ceramide synthase 1 LOH3 (Q6NQI8; physiological direction left-to-right; experimental; PMID:21666002, PMID:21883234, PMID:26635357)
- Homo sapiens (Human): CERS2, Ceramide synthase 2 (Q96G23; physiological direction left-to-right; experimental; PMID:20937905)
- Bos taurus (Bovine): CERS2, Ceramide synthase 2 (Q3ZBF8; physiological direction left-to-right; by similarity)
- Mus musculus (Mouse): Cers2, Ceramide synthase 2 (Q924Z4; physiological direction left-to-right; by similarity)

Literature: PMID:26635357, PMID:20937905
